Schematic illustration for the possible catalytic nitrite oxidation mechanism at the polyNiCo interface
Computational Approach to Understanding the Electrocatalytic Reaction Mechanism for the Process of Electrochemical Oxidation of Nitrite at a Ni–Co-Based Heterometallo-Supramolecular Polymer. Md. Mahedi Hasan, et al. ACS Omega. 2020 Jun 9;5(22):12882-12891. PMC7288591, F6

Schematic illustration for the possible catalytic nitrite oxidation mechanism at the polyNiCo interface. Here, cycle 1 and cycle 2 indicate the possible catalytic pathway at Ni(II)LCo(II) and Ni(II)LCo(III), respectively, for the nonenzymatic oxidation of nitrite.
